EC 2.7.7.68: 2-phospho-L-lactate guanylyltransferase

Class: Transferases (EC 2.-.-.-) > Transferring phosphorus-containing groups (EC 2.7.-.-) > Nucleotidyltransferases (EC 2.7.7.-)
Reaction catalysed:
- (2S)-2-phospholactate + GTP + H(+) = (2S)-lactyl-2-diphospho-5'-guanosine + diphosphate
Rhea reactions: (2S)-2-phospholactate + GTP + H(+) = (2S)-lactyl-2-diphospho-5'-guanosine + diphosphate (RHEA:63424)
Comments:
- This enzyme is involved in the biosynthesis of coenzyme F420, a redox-active cofactor, in all methanogenic archaea. cf. EC 2.7.7.105 and EC 2.7.7.106.
Pathways recorded on its proteins:
- Cofactor biosynthesis; coenzyme F420 biosynthesis (43)

Swiss-Prot proteins (43 in 43 organisms):
- Archaeoglobus fulgidus (strain ATCC 49558 / DSM 4304 / JCM 9628 / NBRC 100126 / VC-16): cofC (O28218)
- Archaeoglobus profundus (strain DSM 5631 / JCM 9629 / NBRC 100127 / Av18): cofC (D2RFQ5)
- Ferroglobus placidus (strain DSM 10642 / AEDII12DO): cofC (D3RZQ1)
- Haloarcula marismortui (strain ATCC 43049 / DSM 3752 / JCM 8966 / VKM B-1809) (Halobacterium marismortui): cofC (Q5UXM7)
- Halobacterium salinarum (strain ATCC 29341 / DSM 671 / R1): cofC (B0R6P7)
- Halobacterium salinarum (strain ATCC 700922 / JCM 11081 / NRC-1) (Halobacterium halobium): cofC (Q9HNV0)
- Haloferax volcanii (strain ATCC 29605 / DSM 3757 / JCM 8879 / NBRC 14742 / NCIMB 2012 / VKM B-1768 / DS2) (Halobacterium volcanii): cofC (D4GVD5)
- Halomicrobium mukohataei (strain ATCC 700874 / DSM 12286 / JCM 9738 / NCIMB 13541) (Haloarcula mukohataei): cofC (C7P363)
- Haloquadratum walsbyi (strain DSM 16790 / HBSQ001): cofC (Q18FK8)
- Halorhabdus utahensis (strain DSM 12940 / JCM 11049 / AX-2): cofC (C7NN78)
- Halorubrum lacusprofundi (strain ATCC 49239 / DSM 5036 / JCM 8891 / ACAM 34): cofC (B9LQ33)
- Haloterrigena turkmenica (strain ATCC 51198 / DSM 5511 / JCM 9101 / NCIMB 13204 / VKM B-1734 / 4k) (Halococcus turkmenicus): cofC (D2RWE9)
- Methanobrevibacter ruminantium (strain ATCC 35063 / DSM 1093 / JCM 13430 / OCM 146 / M1) (Methanobacterium ruminantium): cofC (D3E2P3)
- Methanobrevibacter smithii (strain ATCC 35061 / DSM 861 / OCM 144 / PS): cofC (A5UJW5)
- Methanocaldococcus fervens (strain DSM 4213 / JCM 15782 / AG86) (Methanococcus fervens): cofC (C7P592)
- Methanocaldococcus infernus (strain DSM 11812 / JCM 15783 / ME): cofC (D5VSX2)
- Methanocaldococcus jannaschii (strain ATCC 43067 / DSM 2661 / JAL-1 / JCM 10045 / NBRC 100440) (Methanococcus jannaschii): cofC (Q58297)
- Methanocaldococcus sp. (strain FS406-22): cofC (D3S534)
- Methanocaldococcus vulcanius (strain ATCC 700851 / DSM 12094 / M7) (Methanococcus vulcanius): cofC (C9REF5)
- Methanocella arvoryzae (strain DSM 22066 / NBRC 105507 / MRE50): cofC (Q0W6V1)
- Methanocella paludicola (strain DSM 17711 / JCM 13418 / NBRC 101707 / SANAE): cofC (D1Z1G0)
- Methanococcoides burtonii (strain DSM 6242 / NBRC 107633 / OCM 468 / ACE-M): cofC (Q12WF3)
- Methanococcus aeolicus (strain ATCC BAA-1280 / DSM 17508 / OCM 812 / Nankai-3): cofC (A6UUS0)
- Methanococcus maripaludis (strain C5 / ATCC BAA-1333): cofC (A4G074)
- Methanococcus maripaludis (strain C6 / ATCC BAA-1332): cofC (A9A8H9)
- Methanococcus maripaludis (strain C7 / ATCC BAA-1331): cofC (A6VIA6)
- Methanococcus maripaludis (strain DSM 14266 / JCM 13030 / NBRC 101832 / S2 / LL): cofC (Q6M101)
- Methanococcus vannielii (strain ATCC 35089 / DSM 1224 / JCM 13029 / OCM 148 / SB): cofC (A6URA0)
- Methanocorpusculum labreanum (strain ATCC 43576 / DSM 4855 / Z): cofC (A2ST69)
- Methanoculleus marisnigri (strain ATCC 35101 / DSM 1498 / JR1): cofC (A3CWL3)
- Methanohalophilus mahii (strain ATCC 35705 / DSM 5219 / SLP): cofC (D5E7G9)
- Methanopyrus kandleri (strain AV19 / DSM 6324 / JCM 9639 / NBRC 100938): cofC (Q8TXS3)
- Methanoregula boonei (strain DSM 21154 / JCM 14090 / 6A8): cofC (A7IAF1)
- Methanosarcina acetivorans (strain ATCC 35395 / DSM 2834 / JCM 12185 / C2A): cofC (Q8TQQ2)
- Methanosarcina barkeri (strain Fusaro / DSM 804): cofC (Q466A1)
- Methanosarcina mazei (strain ATCC BAA-159 / DSM 3647 / Goe1 / Go1 / JCM 11833 / OCM 88) (Methanosarcina frisia): cofC (Q8PU52)
- Methanosphaera stadtmanae (strain ATCC 43021 / DSM 3091 / JCM 11832 / MCB-3): cofC (Q2NFK9)
- Methanosphaerula palustris (strain ATCC BAA-1556 / DSM 19958 / E1-9c): cofC (B8GKC0)
- Methanospirillum hungatei JF-1 (strain ATCC 27890 / DSM 864 / NBRC 100397 / JF-1): cofC (Q2FQJ1)
- Methanothermobacter thermautotrophicus (strain ATCC 29096 / DSM 1053 / JCM 10044 / NBRC 100330 / Delta H) (Methanobacterium thermoautotrophicum): cofC (O26710)
- Methanothrix thermoacetophila (strain DSM 6194 / JCM 14653 / NBRC 101360 / PT) (Methanosaeta thermophila): cofC (A0B5I5)
- Natrialba magadii (strain ATCC 43099 / DSM 3394 / CCM 3739 / CIP 104546 / IAM 13178 / JCM 8861 / NBRC 102185 / NCIMB 2190 / MS3) (Natronobacterium magadii): cofC (D3SYZ8)
- Natronomonas pharaonis (strain ATCC 35678 / DSM 2160 / CIP 103997 / JCM 8858 / NBRC 14720 / NCIMB 2260 / Gabara) (Halobacterium pharaonis): cofC (Q3IRF2)
